Curated chemical-gene interactions, Comparative Toxicogenomics Database
Organism: Chrysemys picta

Interactions in context:
- the compound binds to and results in increased activity of ESR1 protein (PMID 33049310)

Compound: bifenthrin (MeSH C099952)
